Pathway figure: Environmental Factors Modulate the Role of orf21 Sigma Factor in Clavulanic Acid Production in Streptomyces Clavuligerus ATCC27064
Paper: Environmental Factors Modulate the Role of orf21 Sigma Factor in Clavulanic Acid Production in Streptomyces Clavuligerus ATCC27064. Luisa F. Patiño, et al. Bioengineering (Basel). 2022 Feb;9(2):78. PMC8869649, F1

Caption: The CA biosynthetic pathway in S. clavuligerus. Solid lines represent known steps and dashed lines indicate unknown parts of the pathway. Cyan lines represent early steps and gray lines the late steps.
